CDC26 (cell division cycle 26 homolog (S. cerevisiae))
Signalling relations curated in SPIKE. Organism: Homo sapiens.

Member of: APC/C (complex)
Upstream: ATM regulates (effect not stated) CDC26 by phosphorylation [Matsuoka 2007, PMID 17525332]